nitrile,NADPH:oxygen oxidoreductase
KEGG reaction R02829

Equation
Nitrile + Oxygen + NADPH + H+ <=> Cyanohydrin + NADP+ + H2O

Substrate-product pairs
NADPH / NADP+ (RC00001)

Enzymes
(EC 1.14.13.-)

Comment
general reaction
following after R02827
requiring P-450 reductase (ec 1.6.2.4)
